Pathway figure: Phenoloxidase Activity Acts as a Mosquito Innate Immune Response against Infection with Semliki Forest Virus
Paper: Phenoloxidase Activity Acts as a Mosquito Innate Immune Response against Infection with Semliki Forest Virus. Julio Rodriguez-Andres, et al. PLoS Pathog. 2012 Nov;8(11):e1002977. PMC3493465, F3

Caption: (A) Schematic showing the insect PO cascade and the known mode of action of Egf1.0. Infection by different pathogens and external wounding both trigger activation of the PO cascade. Proteins in the haemolymph known as humoral pattern recognition receptors (PRRs) bind to factors on the surface of different pathogens. This interaction as well as external wounding trigger the activation of multiple serine proteases. Some of these proteases have been identified in different insect species, whereas others remain unknown. Activation of these proteases leads to activation of prophenoloxidase activating proteases (proPAPs to PAPs). Some PAPs also require serine protease homologs (SPHs) for function, which are themselves activated by upstream serine proteases. PAPs cleave proPO (also called PPO) to PO, which oxidizes mono- and diphenolic substrates to quinones that undergo further reactions to form melanin. A number of these intermediate products are cytotoxic including some that have also been shown to inactivate viruses (see Text). Serine protease inhibitors called serpins have been identified from different species of insects that inhibit PAPs or other proteases in the pathway. In the absence of wounding or infection, the reducing agent glutathione (GSH) also exists in haemolymph at concentrations that can inhibit melanisation by recycling quinones to diphenols. The inhibitor Egf1.0 from MdBV inhibits both the processing of proPAPs and PAPs that have already been activated. (B) Alignment of the reactive site loop of Egf1.0 to the predicted cleavage sites for the PPOs encoded by Ae. aegypti (indicated as AedAePPO). Note the identical P1–P1′ residues R-F (underlined) of Egf1.0 and PPO family members. Black highlighting indicates identical residues. UniProt database identifiers in parentheses to the left of the alignment.
